Proposed model suggests that SS18-SSX drives the acitivation ofTYK2/STAT3/Bcl2 axisthereby mediating apoptosis evasion in SS cells
SS18-SSX drives TYK2 expression to activate STAT3/Bcl2 axis, facilitating apoptosis evasion and advancing synovial sarcoma progression. Wenjing Qin, et al. Cell Biol Toxicol. 2024 Dec 21;41(1). PMC11662063, F6

Proposed model suggests that SS18-SSX drives the acitivation ofTYK2/STAT3/Bcl2 axisthereby mediating apoptosis evasion in SS cells. The distinct formation of the SS18-SSX fusion gene enhances the transcriptional activity of TYK2, thereby elevating TYK2 to activate the STAT3-Bcl2 signaling pathway involved in apoptosis evasion. These findings, for the first time, elucidate the functional role of TYK2 in SS cells, providing novel insights and potential therapeutic strategies for their treatment

Text mining of the figure suggests these Homo sapiens genes: TYK2, STAT3, BCL2
